# AP5Z1
Organism: Homo sapiens
Identifier: O43299
Protein name: AP-5 complex subunit zeta-1

Regulation collected from pathway and interaction resources:
- Binding partners, no direction known: MDFI [HPRD, SPIKE; PMID 16189514]; YWHAB [DOMINO, SPIKE; PMID 15324660]

Intercellular roles and location: intracellular